Pathway: peptidoglycan recycling
Organism: Bordetella parapertussis (strain 12822 / ATCC BAA-587 / NCTC 13253)

Class: Cell wall biogenesis

Member: Anhydro-N-acetylmuramic acid kinase, gene anmK (BPP3879), UniProt Q7W3Z6, EC 2.7.1.170
  1,6-anhydro-N-acetyl-beta-muramate + ATP + H2O = N-acetyl-D-muramate 6-phosphate + ADP + H(+) [RHEA:24952]
  Evidence for the pathway: by sequence model
Member: Beta-hexosaminidase, gene nagZ (BPP1764), UniProt Q7W9J5, EC 3.2.1.52
  Hydrolysis of terminal non-reducing N-acetyl-D-hexosamine residues in N-acetyl-beta-D-hexosaminides.
  Location: Cytoplasm
  Function: Plays a role in peptidoglycan recycling by cleaving the terminal beta-1,4-linked N-acetylglucosamine (GlcNAc) from peptide-linked peptidoglycan fragments, giving rise to free GlcNAc, anhydro-N-acetylmuramic acid and anhydro-N-acetylmuramic acid-linked peptides.
  Evidence for the pathway: by sequence model
